Prkd2 (protein kinase D2)
Mus musculus, PhosphoSitePlus regulatory sites

Protein type: EC 2.7.11.13; KINASE; Kinase, protein; Motility/polarity/chemotaxis; Protein kinase, CAMK; Protein kinase, Ser/Thr (non-receptor)
UniProt: Q8BZ03

Modified sites with a known effect (2):
- S707 phosphorylation: ARIIGEKsFRRSVVG | domain Pkinase | process: exocytosis, induced | note: in dense granules, platelet aggregation and thrombus formation | PMID 21527521
- S711 phosphorylation: GEKSFRRsVVGTPAY | domain Pkinase | process: exocytosis, induced | note: in dense granules, platelet aggregation and thrombus formation | PMID 21527521
